# Vibrioferrin biosynthesis, serine + citrate => vibrioferrin
KEGG module M01059
Class: Pathway modules > Biosynthesis of other secondary metabolites > Biosynthesis of other bacterial compounds

Reaction steps:
1) L-Serine + Citrate => O-Citrylserine. Citrate + L-Serine + ATP <=> O-Citrylserine + Diphosphate + AMP (R13576).
2) O-Citrylserine => N-Citryl-ethanolamine. O-Citrylserine <=> N-Citryl-ethanolamine + CO2 (R13577); catalysed by putative citryl serine decarboxylase (acsE, pvsE, K28705).
3) N-Citryl-ethanolamine => Alanyl-O-citryl-aminoehanol. N-Citryl-ethanolamine + L-Alanine + ATP <=> Alanyl-O-citryl-aminoehanol + Orthophosphate + ADP (R13583, EC 6.3.2.-); catalysed by O-citryl-ethanolamine-alanine ligase (pvsA, K28706).
4) Alanyl-O-citryl-aminoehanol => Vibrioferrin. Alanyl-O-citryl-aminoehanol + 2-Oxoglutarate + ATP <=> Vibrioferrin + Diphosphate + AMP (R13584).

Required orthologs, block by block:
1) O-citrylserine synthase (acsD, pvsD, K28704)
2) putative citryl serine decarboxylase (acsE, pvsE, K28705)
3) O-citryl-ethanolamine-alanine ligase (pvsA, K28706)
4) vibrioferrin synthase (pvsB, K28707)

Logical definition:
K28704 K28705 K28706 K28707

Organisms with the complete set:
- 23 genomes: Bacteria 22, Other 1
- Including Vibrio parahaemolyticus RIMD 2210633, Vibrio parahaemolyticus BB22OP, Vibrio parahaemolyticus O1:K33 CDC_K4557, Vibrio parahaemolyticus O1:Kuk FDA_R31, Vibrio parahaemolyticus UCM-V493, Vibrio alginolyticus

Pathways:
- Biosynthesis of various siderophores (map00975)
- Metabolic pathways (map01100)
- Biosynthesis of secondary metabolites (map01110)

References:
- Tanabe T et al. Analysis of the vibrioferrin biosynthetic pathway of Vibrio parahaemolyticus. Biometals 37:507-517 (2024) doi:10.1007/s10534-023-00566-x
